Organism: Homo sapiens
Source: TRRUST v2
Content: regulatory links found by sentence-based text mining and checked by hand

Activated targets (25):
- NR5A2 (nuclear receptor subfamily 5 group A member 2): PMID 18191017
- SMAD6 (SMAD family member 6): PMID 14755548
- BCL2 (BCL2 apoptosis regulator): PMID 17290286, 10542244, 19626458
- MUC4 (mucin 4, cell surface associated): PMID 19757157, 11418607
- NDC80 (NDC80 kinetochore complex component): PMID 17822787
- PPP2R2B (protein phosphatase 2 regulatory subunit Bbeta): PMID 20533062
- SLC20A1 (solute carrier family 20 member 1): PMID 11722845
- ACACA (acetyl-CoA carboxylase alpha): PMID 19842072
- IL10 (interleukin 10): PMID 10540320, 22140263, 17202341
- ETV3 (ETS variant transcription factor 3): PMID 14754893
- CYP19A1 (cytochrome P450 family 19 subfamily A member 1): PMID 15955695, 16740737
- UXT (ubiquitously expressed prefoldin like chaperone): PMID 17761951
- MUC5AC (mucin 5AC, oligomeric mucus/gel-forming): PMID 18676374
- PSEN1 (presenilin 1): PMID 11116137
- LYL1 (LYL1 basic helix-loop-helix family member): PMID 23000483
- PTGS2 (prostaglandin-endoperoxide synthase 2): PMID 22919060
- MC2R (melanocortin 2 receptor): PMID 17712720
- GRPR (gastrin releasing peptide receptor): PMID 18483184
- MITF (melanocyte inducing transcription factor): PMID 19937254
- PPP2CA (protein phosphatase 2 catalytic subunit alpha): PMID 17526027
- CASP8 (caspase 8): PMID 18342014
- NOLC1 (nucleolar and coiled-body phosphoprotein 1): PMID 21266110
- PCSK1 (proprotein convertase subtilisin/kexin type 1): PMID 8999965
- BDNF (brain derived neurotrophic factor): PMID 11719924
- IL6 (interleukin 6): PMID 8725624

Repressed targets (7):
- PLAT (plasminogen activator, tissue type): PMID 8647095
- JUN (Jun proto-oncogene, AP-1 transcription factor subunit): PMID 8647095, 10403485
- HMOX1 (heme oxygenase 1): PMID 14523007
- SNAI2 (snail family transcriptional repressor 2): PMID 15955695
- NR2F1 (nuclear receptor subfamily 2 group F member 1): PMID 15955695
- SNAI1 (snail family transcriptional repressor 1): PMID 15955695
- NR2F6 (nuclear receptor subfamily 2 group F member 6): PMID 15955695

Targets reported both ways (1):
- IFNG (interferon gamma): PMID 20006311, 20685939, 11907114, 7759501

Targets, direction not stated (57):
- NMNAT2 (nicotinamide nucleotide adenylyltransferase 2): PMID 22027994
- IL5RA (interleukin 5 receptor subunit alpha): PMID 9742933
- CRTC1 (CREB regulated transcription coactivator 1): PMID 17334997
- CGA (glycoprotein hormones, alpha polypeptide): PMID 10341006
- TRH (thyrotropin releasing hormone): PMID 11134186, 9827656
- CYP17A1 (cytochrome P450 family 17 subfamily A member 1): PMID 2543297
- IL2 (interleukin 2): PMID 8814256
- TLR9 (toll like receptor 9): PMID 15294971
- NRF1 (nuclear respiratory factor 1): PMID 20587593
- SLC22A8 (solute carrier family 22 member 8): PMID 16809478
- NR4A3 (nuclear receptor subfamily 4 group A member 3): PMID 10701778
- ODC1 (ornithine decarboxylase 1): PMID 1356108
- HPGD (15-hydroxyprostaglandin dehydrogenase): PMID 10650939
- FLT1 (fms related receptor tyrosine kinase 1): PMID 7499271
- HLA-DOB (major histocompatibility complex, class II, DO beta): PMID 12938212
- PTGES (prostaglandin E synthase): PMID 20688046
- GSK3A (glycogen synthase kinase 3 alpha): PMID 11579131
- CYP11A1 (cytochrome P450 family 11 subfamily A member 1): PMID 11057754
- PLAU (plasminogen activator, urokinase): PMID 11776974
- MSMB (microseminoprotein beta): PMID 9704017
- FOS (Fos proto-oncogene, AP-1 transcription factor subunit): PMID 12432566
- BCL2L11 (BCL2 like 11): PMID 20367563
- POLD2 (DNA polymerase delta 2, accessory subunit): PMID 10978529
- BDKRB2 (bradykinin receptor B2): PMID 15632413
- BDKRB1 (bradykinin receptor B1): PMID 10842322
- MMP2 (matrix metallopeptidase 2): PMID 10506168
- CYP11B1 (cytochrome P450 family 11 subfamily B member 1): PMID 11196473
- CCL5 (C-C motif chemokine ligand 5): PMID 11413310
- GABPA (GA binding protein transcription factor subunit alpha): PMID 10585419
- AQP3 (aquaporin 3 (Gill blood group)): PMID 18495115
- LAPTM4B (lysosomal protein transmembrane 4 beta): PMID 23469012
- RRM2B (ribonucleotide reductase regulatory TP53 inducible subunit M2B): PMID 11978967
- STMN1 (stathmin 1): PMID 23000483
- CCK (cholecystokinin): PMID 15030385, 15073527
- CXCR4 (C-X-C motif chemokine receptor 4): PMID 11874984
- XPC (XPC complex subunit, DNA damage recognition and repair factor): PMID 21507255
- SOX9 (SRY-box transcription factor 9): PMID 17289023
- FOXA1 (forkhead box A1): PMID 22577344
- PPM1D (protein phosphatase, Mg2+/Mn2+ dependent 1D): PMID 19015127
- VIP (vasoactive intestinal peptide): PMID 1847391
- NF1 (neurofibromin 1): PMID 10435592
- NTS (neurotensin): PMID 7791794
- SLC39A1 (solute carrier family 39 member 1): PMID 19026724
- CYP11B2 (cytochrome P450 family 11 subfamily B member 2): PMID 11196473
- TH (tyrosine hydroxylase): PMID 11108136
- SLC19A1 (solute carrier family 19 member 1): PMID 11078737
- NPY (neuropeptide Y): PMID 12967770
- RP1 (RP1 axonemal microtubule associated): PMID 11593399
- CD4 (CD4 molecule): PMID 9765424
- HLA-DQB1 (major histocompatibility complex, class II, DQ beta 1): PMID 1324879
- ERBB2 (erb-b2 receptor tyrosine kinase 2): PMID 10698518
- IBSP (integrin binding sialoprotein): PMID 23485603
- SPRY2 (sprouty RTK signaling antagonist 2): PMID 14644509
- PRL (prolactin): PMID 17187171
- GSK3B (glycogen synthase kinase 3 beta): PMID 11579131
- ADRA1A (adrenoceptor alpha 1A): PMID 10520459
- AR (androgen receptor): PMID 15994978, 21457548

Transcription factor: CREB1 (cAMP responsive element binding protein 1)
